Organism: Homo sapiens
Source: HGNC, mainclass

Members (10):
1. CEP104, CKAP5, CLASP1, CLASP2, DNAAF5, GCN1, IPO4, IPO5, TOGARAM1, TOGARAM2

Category: TOG domain containing